prostamide/prostaglandin F2alpha synthase
KEGG ortholog K15717
Symbol: PRXL2B, FAM213B
EC: 1.11.1.20

Reactions catalysed
  Thioredoxin + Prostaglandin H2 <=> Thioredoxin disulfide + Prostaglandin F2alpha (R09506)

Pathways
  Arachidonic acid metabolism (map00590)
  Metabolic pathways (map01100)

Functional classification
  Enzymes > 1. Oxidoreductases > 1.11  Acting on a peroxide as acceptor > 1.11.1  Peroxidases > 1.11.1.20  prostamide/prostaglandin F2alpha synthase

Genes in model organisms
  Homo sapiens (human): PRXL2B
  Mus musculus (house mouse): Prxl2b
  Rattus norvegicus (rat): Prxl2b
  Danio rerio (zebrafish): prxl2b

References
  Moriuchi H et al. Molecular characterization of a novel type of prostamide/prostaglandin F synthase, belonging to the thioredoxin-like superfamily. J Biol Chem 283:792-801 (2008) doi:10.1074/jbc.M705638200
  Yoshikawa K et al. Preferential localization of prostamide/prostaglandin F synthase in myelin sheaths of the central nervous system. Brain Res 1367:22-32 (2011) doi:10.1016/j.brainres.2010.10.019
